Phospholipid metabolism in Bacillus thuringiensis (strain Al Hakam)

Class: Lipid metabolism

Member: Phosphate acyltransferase, gene plsX (BALH_3484), UniProt A0RHM6, EC 2.3.1.274
  a fatty acyl-[ACP] + phosphate = an acyl phosphate + holo-[ACP] [RHEA:42292]
  Location: Cytoplasm
  Function: Catalyzes the reversible formation of acyl-phosphate (acyl-PO(4)) from acyl-[acyl-carrier-protein] (acyl-ACP). This enzyme utilizes acyl-ACP as fatty acyl donor, but not acyl-CoA.
  Evidence for the pathway: by sequence model
